Type: protein
Organism: Homo sapiens

Curated causal relations that act on it:
1. GNAO1 (Guanine nucleotide-binding protein G(o) subunit alpha) up-regulates the activity of [this protein] (indirect).
  Evidence (PMID 25012566; Homo sapiens, U-87MG cell): We subsequently analyzed whether Gαo modulates the cellular activities of [this protein]. Notably, expression of Gαo significantly augmented [this protein]-mediated cellular responses, such as proliferation and differentiation. Moreover, activation of type 1 cannabinoid receptor (CB1R), a Gi/oα-coupled receptor, augmented cell growth suppression, which was mediated by Gαo and [this protein] in U87MG cells containing CB1R, Gαo, and [this protein] as normal components.
2. BMI1 (Polycomb complex protein BMI-1) down-regulates [this protein] (indirect).
  Evidence (PMID 24392140; Homo sapiens, HEK-293 cell): In HEK293A cells transfected with luciferase reporter constructs, [this protein] relieves Bmi1-dependent repression of p16 promoter activity, whereas Bmi1 counteracts [this protein]-mediated repression of E2F1-dependent Cdk1 promoter activity.

Regulated entity: NDN
Identifier: Q99608
Protein name: Necdin